Trehalose biosynthesis in Escherichia coli O139:H28 (strain E24377A / ETEC)

Class: Glycan biosynthesis

Member: Trehalose-6-phosphate synthase, gene otsA (EcE24377A_2128), UniProt A7ZN22, EC 2.4.1.15
  D-glucose 6-phosphate + UDP-alpha-D-glucose = alpha,alpha-trehalose 6-phosphate + UDP + H(+) [RHEA:18889]
  Evidence for the pathway: by similarity
